Overall signaling cascade of TAS2R in taste bud cells and human airway smooth muscle
Bitter Taste Receptors in The Wrong Place: Novel Airway Smooth Muscle Targets For Treating Asthma. Stephen B. Liggett. Trans Am Clin Climatol Assoc. 2014;125:64-75. PMC4112707, Fig. 1

Overall signaling cascade of TAS2R in taste bud cells and human airway smooth muscle. To the left of the dashed green line is the pathway in the type 2 cell of the taste bud. To the right of the blue line is the pathway in human airway smooth muscle cells. The portion between these two lines is common between the two cell-types.

Text mining of the figure suggests these Homo sapiens genes: PLCD1, PLCB3, PLCB4, PLCD4, PLCB2, PLCG1, PLCD3, PLCB1, PLCG2, TYRP1, PLCE1, PLCZ1
